Protein: psp3
Species: Schizosaccharomyces pombe
Database: Gene Ontology annotations (PomBase)
Regulator gene: SPAC1006.01, serine protease Psp3

Targets (2):
- pho8 (SPBC14F5.13c), alkaline phosphatase: target of peptidase activity, mutant phenotype, PMID 21153812
- cps1 (SPAC24C9.08), carboxypeptidase: target of peptidase activity, mutant phenotype, PMID 33788833
